Reaction: Indole-3-acetaldehyde oxime + [Reduced NADPH---hemoprotein reductase] + Oxygen <=> Indole-3-acetaldoxime N-oxide + [Oxidized NADPH---hemoprotein reductase] + H2O
KEGG reaction R11735

Equation:
Indole-3-acetaldehyde oxime + [Reduced NADPH---hemoprotein reductase] + Oxygen <=> Indole-3-acetaldoxime N-oxide + [Oxidized NADPH---hemoprotein reductase] + H2O

Compounds:
H2O (C00001, H2O)
Oxygen (C00007, O2)
Indole-3-acetaldehyde oxime (C02937, C10H10N2O)
[Reduced NADPH---hemoprotein reductase] (C03024)
[Oxidized NADPH---hemoprotein reductase] (C03161)
Indole-3-acetaldoxime N-oxide (C17204, C10H10N2O2)

Substrate-product pairs:
Indole-3-acetaldehyde oxime / Indole-3-acetaldoxime N-oxide (RC02452)

Enzymes:
aromatic aldoxime N-monooxygenase (EC 1.14.14.45)

Comment:
the first step of two-step reaction (see R11734, R11735+R11736)

Cross-references:
RHEA: 52187
